CYP3A7: innate immunity interactions
Curated in InnateDB. Organism: Homo sapiens.

Complex of 3 interactors (transcriptional regulation; CYP3A7 dna). electrophoretic mobility supershift assay, epithelial cell, colorectal adenocarcinoma cell line, PMID 17600221; chromatin immunoprecipitation assay, epithelial cell, colorectal adenocarcinoma cell line, PMID 17600221